A lipid-related gene of Homo sapiens (LIPID MAPS Proteome Database).

EC Number: 3.1.1.-
Biophysicochemical Properties: Kinetic parameters: KM=74.1 uM for diacylglycerol ; Vmax=3.45 nmol/min/mg enzyme ; pH dependence: Optimum pH is 7.0. ;
Cofactor: Name=Ca(2+); Xref=ChEBI
Enzyme Regulation: Inhibited by p-hydroxy-mercuri-benzoate and HgCl(2), but not to PMSF. Also inhibited by RHC80267, a drug that blocks 2-AG formation.
Function: Catalyzes the hydrolysis of diacylglycerol (DAG) to 2- arachidonoyl-glycerol (2-AG), the most abundant endocannabinoid in tissues. Required for axonal growth during development and for retrograde synaptic signaling at mature synapses.
Similarity: Belongs to the AB hydrolase superfamily. Lipase family.
Subcellular Location: Cell membrane ; Multi-pass membrane protein .
KEGG pathways: Retrograde endocannabinoid signaling
Reactome pathways: Arachidonate production from DAG
GO function: hydrolase activity (IEA); metal ion binding (IEA)
GO process: arachidonic acid metabolic process (IDA); blood coagulation (TAS); lipid catabolic process (IEA); neuroblast proliferation (IEA); neurotransmitter biosynthetic process (IEA); platelet activation (TAS)
GO component: integral component of membrane (IEA); lysosomal membrane (IDA); plasma membrane (IDA)
Domains: Alpha/Beta hydrolase fold; Fungal lipase-like domain

Name of this entry: DAGLB, diacylglycerol lipase, beta (Homo sapiens).